Organism: Homo sapiens

Regulation collected from pathway and interaction resources:
AR (Androgen receptor) regulates transcription of [this gene product] [HTRIdb; PMID 20610535]

Intercellular roles and location: ecm, secreted

Target: SSBP3-AS1
Identifier: Q7Z2R9
Protein name: Putative uncharacterized protein SSBP3-AS1